Pathway: chlorophyll biosynthesis (light-independent)
Organism: Equisetum arvense (Field horsetail) (Common horsetail)

Class: Porphyrin-containing compound metabolism

Member: Light-independent protochlorophyllide reductase subunit B, gene chlB, UniProt P37845, EC 1.3.7.7
  chlorophyllide a + oxidized 2[4Fe-4S]-[ferredoxin] + 2 ADP + 2 phosphate = protochlorophyllide a + reduced 2[4Fe-4S]-[ferredoxin] + 2 ATP + 2 H2O [RHEA:28202]
  Cofactors: [4Fe-4S] cluster
  Location: Plastid, chloroplast
